Curated chemical-gene interactions, Comparative Toxicogenomics Database
Organism: Homo sapiens

The compound binds to protein:
- PPARA, PPARD, PPARG, RXRA, RXRB, RXRG (PMID 23843199)
- AR (PMID 14751673)
- ESR1 (PMID 20822795)
- NR1I3 (PMID 25938866)

The compound analog binds to protein:
- ESR1, ESR2 (PMID 15464722)
- NR1I3 (PMID 25938866)

The compound results in increased activity of protein:
- NR1I3 (PMID 28927721)

Interactions in context:
- the compound inhibits the reaction [[6-fluorotestosterone co-treated with Norgestrel] binds to and results in increased activity of AR protein] (PMID 33049310)
- the compound inhibits the reaction [Dihydrotestosterone binds to and results in increased activity of AR protein] (PMID 15840436)
- the compound inhibits the reaction [Dihydrotestosterone results in increased activity of AR protein] (PMID 28571686)
- the compound binds to and results in increased activity of ESR1 protein (PMID 15840436, 33049310)
- the compound inhibits the reaction [Estradiol results in increased activity of ESR1 protein] (PMID 28571686)
- Tamoxifen inhibits the reaction [the compound binds to and results in increased activity of ESR1 protein] (PMID 15840436)
- the compound binds to and results in decreased activity of ESR2 protein (PMID 15840436)
- the compound inhibits the reaction [Estradiol results in increased activity of ESR2 protein] (PMID 28571686)
- the compound binds to and results in increased activity of NR1I2 protein (PMID 33049310)
- the compound binds to and results in increased activity of PPARG protein (PMID 33049310)

Effects on cell and tissue processes:
- the compound results in increased apoptotic process, in Adrenal Glands, Cell Line, Tumor (PMID 36715143)
- the compound affects reactive oxygen species metabolic process, in Adrenal Glands, Cell Line, Tumor (PMID 36715143)
- [the compound affects reactive oxygen species metabolic process] which results in increased abundance of Reactive Oxygen Species, in Adrenal Glands, Cell Line, Tumor (PMID 36715143)

Compound: di-n-pentyl phthalate (MeSH C034171)
